SynGO synapse annotation of Pias3
Organism: Mus musculus
Type: Gene Ontology causal activity model
Rationale: Figure 2, 4: cultured hippocampal and cortical neurons were stained for PIAS3, synaptophysin (SYP) and PSD95 (DLG4) and imaged using both confocal and SIM super-resolution microscopy. PIAS3 was mostly localized to the nucleus with some cytoplasmic localization, but also showed partial co-localization with pre- and post-synaptic marker proteins. Detection levels of PIAS3 at the synapse were generally lower than PIAS1.. Experimental description: M&M: "For the preparation of primary hippocampal and cortical neurons we employed the protocol previously described by Colnaghi et al.26 Dissected hippocampi and cortexes from two-day-old CD1 mice were incubated ..." antibody: PIAS3 76 μg/mL (D5F9 XP; Cell Signaling)
Gene products: Pias3

Annotated activities:
1. activity of Pias3 [PMID 34459572]
   occurs in: presynaptic cytosol (part of glutamatergic synapse (part of cerebral cortex)) [PMID 34459572]

2. activity of Pias3 [PMID 34459572]
   occurs in: presynaptic cytosol (part of glutamatergic synapse (part of hippocampal formation)) [PMID 34459572]